Hypothetical model for LANA regulation of Rta expression
Kaposi's Sarcoma-Associated Herpesvirus Reactivation Is Regulated by Interaction of Latency-Associated Nuclear Antigen with Recombination Signal Sequence-Binding Protein Jκ, the Major Downstream Effector of the Notch Signaling Pathway. Ke Lan, et al. J Virol. 2005 Mar;79(6):3468-3478. PMC1075732, F7

Hypothetical model for LANA regulation of Rta expression. Rp, Rta promoter; L, LANA; Lp, LANA promoter; R, Rta.
